Reaction: acetyl-CoA + L-phenylalanine = H(+) + N-acetyl-L-phenylalanine + CoA
Mass and charge balanced.
Compounds:
- acetyl-CoA (MNXM1104266; chebi:57288), C23H34N7O17P3S, charge -4, SMILES CC(=O)SCCNC(=O)CCNC(=O)[C@H](O)C(C)(C)COP(=O)([O-])OP(=O)([O-])OC[C@H]1O[C@@H](N2C=NC3=C2N=CN=C3N)[C@H](O)[C@@H]1OP(=O)([O-])[O-]
- L-phenylalanine (MNXM741664; chebi:58095), C9H11NO2, charge 0, SMILES [NH3+][C@@H](CC1=CC=CC=C1)C(=O)[O-]
- H(+) (MNXM1; mnx:PROTON), H, charge 1, SMILES [H+]
- N-acetyl-L-phenylalanine (MNXM4052; chebi:57702), C11H12NO3, charge -1, SMILES CC(=O)N[C@@H](CC1=CC=CC=C1)C(=O)[O-]
- CoA (MNXM727276; chebi:57287), C21H32N7O16P3S, charge -4, SMILES CC(C)(COP(=O)([O-])OP(=O)([O-])OC[C@H]1O[C@@H](N2C=NC3=C2N=CN=C3N)[C@H](O)[C@@H]1OP(=O)([O-])[O-])[C@@H](O)C(=O)NCCC(=O)NCCS

The same reaction in each source database:
- KEGG: Acetyl-CoA + L-Phenylalanine <=> CoA + N-Acetyl-L-phenylalanine
- MetaCyc: L-phenylalanine + acetyl-CoA = H+ + N-acetyl-L-phenylalanine + coenzyme A
- Rhea: L-phenylalanine + acetyl-CoA = N-acetyl-L-phenylalanine + CoA + H(+)
- ModelSEED: Acetyl-CoA + L-Phenylalanine = CoA + H+ + N-Acetyl-L-phenylalanine

Names: acetyl-CoA:L-phenylalanine N-acetyltransferase; Acetyl-CoA:L-phenylalanine N-acetyltransferase; R00693; acetyl-CoA-L-phenylalanine alpha-N-acetyltransferase; phenylalanine N-acetyltransferase
EC numbers: 2.3.1.53 (phenylalanine N-acetyltransferase)
Source identifiers: KEGG R00693, MetaCyc PHENYLALANINE-N-ACETYLTRANSFERASE-RXN, Rhea 17801, ModelSEED rxn00492
MetaNetX MNXR106647
